RHEA:45924: 9-decenoyl-CoA + 3 malonyl-CoA + 3 H(+) = 4-hydroxy-6-(2-oxoundec-10-en-1-yl)pyran-2-one + 3 CO2 + 4 CoA

Participants:
- 9-decenoyl-CoA [9-decenoyl-CoA(4−)]: CHEBI:84214; formula C31H48N7O17P3S, charge -4; SMILES C=CCCCCCCCC(=O)SCCNC(=O)CCNC(=O)[C@H](O)C(C)(C)COP(=O)([O-])OP(=O)([O-])OC[C@H]1O[C@@H](n2cnc3c(N)ncnc32)[C@H](O)[C@@H]1OP(=O)([O-])[O-]
- 3 x malonyl-CoA [malonyl-CoA(5−)]: CHEBI:57384; formula C24H33N7O19P3S, charge -5; SMILES CC(C)(COP(=O)([O-])OP(=O)([O-])OC[C@H]1O[C@@H](n2cnc3c(N)ncnc32)[C@H](O)[C@@H]1OP(=O)([O-])[O-])[C@@H](O)C(=O)NCCC(=O)NCCSC(=O)CC(=O)[O-]
- 3 x H(+) [hydron]: CHEBI:15378; formula H, charge 1; SMILES [H+]
- 4-hydroxy-6-(2-oxoundec-10-en-1-yl)pyran-2-one: CHEBI:85494; formula C16H22O4, charge 0; SMILES C=CCCCCCCCC(=O)Cc1cc(O)cc(=O)o1
- 3 x CO2 [carbon dioxide]: CHEBI:16526; formula CO2, charge 0; SMILES O=C=O
- 4 x CoA [coenzyme A(4−)]: CHEBI:57287; formula C21H32N7O16P3S, charge -4; SMILES CC(C)(COP(=O)([O-])OP(=O)([O-])OC[C@H]1O[C@@H](n2cnc3c(N)ncnc32)[C@H](O)[C@@H]1OP(=O)([O-])[O-])[C@@H](O)C(=O)NCCC(=O)NCCS
Reaction SMILES (left to right): C=CCCCCCCCC(=O)SCCNC(=O)CCNC(=O)[C@H](O)C(C)(C)COP(=O)([O-])OP(=O)([O-])OC[C@H]1O[C@@H](N2C=NC3=C2N=CN=C3N)[C@H](O)[C@@H]1OP(=O)([O-])[O-].CC(C)(COP(=O)([O-])OP(=O)([O-])OC[C@H]1O[C@@H](N2C=NC3=C2N=CN=C3N)[C@H](O)[C@@H]1OP(=O)([O-])[O-])[C@@H](O)C(=O)NCCC(=O)NCCSC(=O)CC(=O)[O-].CC(C)(COP(=O)([O-])OP(=O)([O-])OC[C@H]1O[C@@H](N2C=NC3=C2N=CN=C3N)[C@H](O)[C@@H]1OP(=O)([O-])[O-])[C@@H](O)C(=O)NCCC(=O)NCCSC(=O)CC(=O)[O-].CC(C)(COP(=O)([O-])OP(=O)([O-])OC[C@H]1O[C@@H](N2C=NC3=C2N=CN=C3N)[C@H](O)[C@@H]1OP(=O)([O-])[O-])[C@@H](O)C(=O)NCCC(=O)NCCSC(=O)CC(=O)[O-].[H+].[H+].[H+]>>C=CCCCCCCCC(=O)CC1=CC(O)=CC(=O)O1.O=C=O.O=C=O.O=C=O.CC(C)(COP(=O)([O-])OP(=O)([O-])OC[C@H]1O[C@@H](N2C=NC3=C2N=CN=C3N)[C@H](O)[C@@H]1OP(=O)([O-])[O-])[C@@H](O)C(=O)NCCC(=O)NCCS.CC(C)(COP(=O)([O-])OP(=O)([O-])OC[C@H]1O[C@@H](N2C=NC3=C2N=CN=C3N)[C@H](O)[C@@H]1OP(=O)([O-])[O-])[C@@H](O)C(=O)NCCC(=O)NCCS.CC(C)(COP(=O)([O-])OP(=O)([O-])OC[C@H]1O[C@@H](N2C=NC3=C2N=CN=C3N)[C@H](O)[C@@H]1OP(=O)([O-])[O-])[C@@H](O)C(=O)NCCC(=O)NCCS.CC(C)(COP(=O)([O-])OP(=O)([O-])OC[C@H]1O[C@@H](N2C=NC3=C2N=CN=C3N)[C@H](O)[C@@H]1OP(=O)([O-])[O-])[C@@H](O)C(=O)NCCC(=O)NCCS
Status: approved, chemically balanced.

Enzymes curated in Swiss-Prot (1 proteins, 1 organisms):
- Mycobacterium tuberculosis (strain ATCC 25618 / H37Rv): pks18, Alpha-pyrone synthesis polyketide synthase-like Pks18 (P9WPF1; physiological direction left-to-right; experimental; PMID:15984864)

Literature: PMID:15984864
